probable transcriptional regulator (PA3711)

Organism: Pseudomonas aeruginosa PAO1
Location: Cytoplasmic
General function: regulation of transcription, DNA-templated
Specific function: sequence-specific DNA binding transcription factor activity